# NtrC regulon

Organism: Rhizobium etli CFN 42
Source: RegPrecise 3
Regulator type: Transcription factor
Regulation mode: activator (repressor)
Size: 21 genes in 6 operons
Method: comparative genomics reconstruction; positions are relative to the first gene's start codon

Regulated operons:
Operon glnB-glnA
  Sites: AGACCCAAATTTGTGCA at -287 (score 3.8); TGCTTATCTTTTAATCA at -268 (score 4.4)
  glnB (RHE_CH02103): Nitrogen regulatory protein P-II
  glnA (RHE_CH02102): Glutamine synthetase type I (EC 6.3.1.2)
Operon nifR3-ntrB-ntrC
  Site: TGGCTAAAAATAATGCA at -88 (score 3.8)
  nifR3 (RHE_CH01946): Predicted oxidoreductase, FAD binding
  ntrB (RHE_CH01947): Nitrogen regulation protein NR(II) (EC 2.7.3.-)
  ntrC (RHE_CH01948): Nitrogen regulation protein NR(I), Fis family
Operon narK-nasD-nasE-nasA
  Site: CGAACAAATTCTCAGCA at -207 (score 3.8)
  narK (RHE_CH01783): Nitrate/nitrite antiporter
  nasD (RHE_CH01782): Nitrite reductase, large subunit (EC 1.7.1.4)
  nasE (RHE_CH01781): Nitrite reductase, small subunit (EC 1.7.1.4)
  nasA (RHE_CH01780): Assimilatory nitrate reductase, large subunit (EC:1.7.99.4)
Operon uctA-uctB-uctC-uahC-uahB-uahA-atzF
  Site: TGCTCAAAAATTTAGCA at -299 (score 4.7)
  uctA (RHE_PE00123): Urea carboxylase-related ABC transporter, substrate-binding component
  uctB (RHE_PE00122): Urea carboxylase-related ABC transporter, permease component
  uctC (RHE_PE00121): Urea carboxylase-related ABC transporter, ATP-binding component
  uahC (RHE_PE00120): Urea carboxylase-related aminomethyltransferase (EC 2.1.2.10)
  uahB (RHE_PE00119): Urea carboxylase-related aminomethyltransferase (EC 2.1.2.10)
  uahA (RHE_PE00118): Urea carboxylase (EC 6.3.4.6)
  atzF (RHE_PE00117): Allophanate hydrolase (EC 3.5.1.54)
Operon glnK-amtB
  Site: TGCGCATTATTTGTGCG at -200 (score 4.4)
  glnK (RHE_CH03974): Nitrogen regulatory protein P-II
  amtB (RHE_CH03973): Ammonium transporter
Operon nrtA-nrtB-nrtC
  Sites: CGCACAAATGATAATCA at -289 (score 4.1); TGCATATTAAATAATCA at -261 (score 4.6)
  nrtA (RHE_PF00452): Nitrate ABC transporter, substrate-binding component
  nrtB (RHE_PF00453): Nitrate ABC transporter, permease component
  nrtC (RHE_PF00454): Nitrate ABC transporter, ATP-binding component

Biological process: Nitrogen assimilation
Effector: Phosphorylated NtrB, signal histidine kinase
Regulator family: Fis
Regulator locus tag: RHE_CH01948
Regulog: NtrC - Rhizobiales
